Pathway figure: Circular RNAs Involved in the Regulation of the Age-Related Pathways
Paper: Circular RNAs Involved in the Regulation of the Age-Related Pathways. Siqi Wang, et al. Int J Mol Sci. 2022 Sep;23(18):10443. PMC9500598, F2
Candidate Homo sapiens genes, from OCR of the figure and alias matching: INS, INSR, TSC2, MTOR, PTEN, GSK3B, MDM2, TSC1, RHEB, DEPTOR, TRIL

Caption: Signal transduction through seven age−related signaling pathways. (a) IIS signaling pathway; (b) PI3K−AKT signaling pathway; (c) mTOR signaling pathway; (d) AMPK signaling pathway; (e) FOXO signaling pathway; (f) p53 signaling pathway; (g) NF−κB signaling pathway. The blue squares indicate the core factors in each pathway, while the gray squares indicate the upstream or downstream targets.
